icosalide A1, icosalide B biosynthetic gene cluster from Burkholderia gladioli BCC0238 (MIBiG BGC0002881)

Organism: Burkholderia gladioli BCC0238 (NCBI taxon 28095)
Biosynthetic class: NRPS, Type I (thioesterases icoA (Type I); release by macrolactonization [doi:10.1021/acschembio.8b00600, doi:10.1039/c8sc04897e])
Locus: NZ_CADEQC010000001.1, positions 191459-256027. Evidence linking the locus to the compound: Knock-out studies [doi:10.1021/acschembio.8b00600, doi:10.1039/C8SC04897E]; Enzymatic assays [doi:10.1039/C8SC04897E]
Annotation: completeness complete, quality questionable, entry pending.

Compounds
- icosalide A1: C36H64N4O10, 712.4622 Da; SMILES CCCCCCCC1CC(=O)NC(CO)C(=O)NC(CC(C)C)C(=O)OC(CCCCC)CC(=O)NC(CC(C)C)C(=O)NC(CO)C(=O)O1; bioactivity: Cytotoxicity (tested, not observed), Cytotoxicity; structure evidence: Mass spectrometry [doi:10.1021/acschembio.8b00600]; database ids pubchem:16084769, npatlas:NPA002391
- icosalide B: C34H60N4O10, 684.4309 Da; SMILES CCCCC[C@H](CC(N[C@@H](C(N[C@@H](C(O[C@H](CCCCC)CC1=O)=O)CC(C)C)=O)CO)=O)OC([C@H](CO)NC([C@@H](CC(C)C)N1)=O)=O; structure evidence: Mass spectrometry [doi:10.1021/acschembio.8b00600]; database ids pubchem:16084771, npatlas:NPA017195

Genes, in cluster order
- H9D14_RS00880 (WP_036054964.1): class I SAM-dependent methyltransferase. EC 2.1.1.-
- H9D14_RS00885 (WP_105848748.1): class I adenylate-forming enzyme family protein. predicted role: biosynthetic, additional; domain order AMP-binding
- H9D14_RS00890 (WP_036054962.1): MFS transporter. predicted role: transport
- H9D14_RS00895 (WP_036054960.1): ectoine synthase. predicted role: biosynthetic; domains ectoine_synt
- H9D14_RS00900 (WP_126240178.1): endo alpha-1,4 polygalactosaminidase
- H9D14_RS00905 (WP_126240179.1): hypothetical protein
- H9D14_RS00910 (WP_036054952.1): hypothetical protein
- H9D14_RS00915 (WP_126240180.1): phospholipase C, phosphocholine-specific
- H9D14_RS00920 (WP_126240181.1): LysR substrate-binding domain-containing protein. predicted role: regulatory
- H9D14_RS00925 (WP_126240182.1): hypothetical protein
- H9D14_RS00930 (WP_126240183.1): cytochrome c
- H9D14_RS00935 (WP_126240184.1): YoaK family protein
- H9D14_RS00940 (WP_226285292.1): cellulase family glycosylhydrolase
- H9D14_RS00945 (WP_105853093.1): MFS transporter. predicted role: transport
- H9D14_RS00950: aldehyde dehydrogenase family protein. predicted role: biosynthetic, additional; domains Aldedh
- H9D14_RS00955 (WP_126240187.1): PIG-L family deacetylase. predicted role: biosynthetic, additional; domains PIG-L
- H9D14_RS00960 (WP_105827678.1): homocysteine S-methyltransferase family protein
- hisI (H9D14_RS00965, WP_042284234.1): phosphoribosyl-AMP cyclohydrolase. EC 3.5.4.19
- thrS (H9D14_RS00970, WP_126240188.1): threonine--tRNA ligase. predicted role: other; EC 6.1.1.3
- cysS (H9D14_RS00975, WP_105853096.1): cysteine--tRNA ligase. EC 6.1.1.16
- folE2 (H9D14_RS00980, WP_105827675.1): GTP cyclohydrolase FolE2. EC 3.5.4.16
- zigA (H9D14_RS00985, WP_105853097.1): zinc metallochaperone GTPase ZigA. predicted role: biosynthetic, additional
- H9D14_RS00990 (WP_046575963.1): Fur family transcriptional regulator. predicted role: regulatory
- H9D14_RS00995 (WP_036054930.1): diguanylate cyclase. predicted role: biosynthetic, additional; EC 2.7.7.65
- H9D14_RS38135 (WP_258181510.1): hypothetical protein
- H9D14_RS01000 (WP_164720531.1): non-ribosomal peptide synthetase. predicted role: biosynthetic; domain order Condensation_Starter - AMP-binding - PCP - Condensation_Dual - AMP-binding - PCP - Condensation_LCL - Condensation_Starter - AMP-binding - PCP - Condensation_LCL - AMP-binding - PCP - Thioesterase
- H9D14_RS01005 (WP_126240190.1): Xaa-Pro dipeptidyl-peptidase
- H9D14_RS01010 (WP_126240191.1): S8 family peptidase. predicted role: biosynthetic, additional; domains Peptidase_S8; EC 3.4.-.-
- H9D14_RS01015 (WP_126240192.1): hypothetical protein
- H9D14_RS01020 (WP_126240193.1): MFS transporter. predicted role: transport
- H9D14_RS01025 (WP_126240194.1): mannitol dehydrogenase family protein. EC 1.1.1.-
- H9D14_RS01030 (WP_025097420.1): GntR family transcriptional regulator. predicted role: regulatory
- H9D14_RS01035 (WP_105859899.1): D-galactonate dehydratase family protein. predicted role: biosynthetic, additional
- H9D14_RS01040 (WP_126240195.1): Zn-dependent oxidoreductase. predicted role: biosynthetic, additional; domains ADH_N, ADH_zinc_N
- H9D14_RS01045 (WP_025097424.1): secondary thiamine-phosphate synthase enzyme YjbQ
- H9D14_RS01050 (WP_013688977.1): thioredoxin family protein
- H9D14_RS01055 (WP_013688978.1): LacI family DNA-binding transcriptional regulator. predicted role: regulatory
- H9D14_RS01060 (WP_013688979.1): MaoC/PaaZ C-terminal domain-containing protein
- H9D14_RS01065 (WP_126240196.1): CoA-transferase. EC 2.8.3.-
- H9D14_RS01070 (WP_126240197.1): shikimate dehydrogenase
- H9D14_RS01075 (WP_105827218.1): hypothetical protein
- H9D14_RS01080 (WP_126240198.1): fumarylacetoacetate hydrolase family protein
- H9D14_RS01085 (WP_046575984.1): MFS transporter. predicted role: transport

References: doi:10.1021/acschembio.8b00600, doi:10.1039/C8SC04897E, doi:10.1039/c8sc04897e